# References for The IZUMO Sperm-Egg Fusion Protein 1 (IZUMO1) Family (TC 8.A.55)

Baňas, &.#.3.5.2.;., F. Benko, M. Ďuračka, N. Lukáč, and E. Tvrdá. (2023). Epicatechin Prevents Cryocapacitation of Bovine Spermatozoa through Antioxidant Activity and Stabilization of Transmembrane Ion Channels. Int J Mol Sci 24:.
Inoue, N., D. Hamada, H. Kamikubo, K. Hirata, M. Kataoka, M. Yamamoto, M. Ikawa, M. Okabe, and Y. Hagihara. (2013). Molecular dissection of IZUMO1, a sperm protein essential for sperm-egg fusion. Development 140: 3221-3229.
Klinovska, K., N. Sebkova, and K. Dvorakova-Hortova. (2014). Sperm-egg fusion: a molecular enigma of mammalian reproduction. Int J Mol Sci 15: 10652-10668.